Antithyroid Agents
Danio rerio, Comparative Toxicogenomics Database, MeSH D013956

Antithyroid Agents results in increased expression of mRNA:
- tshba (PMID 22571824)
